# SO3494 - Shewanellaceae

Organism: Shewanellaceae
Source: RegPrecise 3
Regulator type: Transcription factor
Regulation mode: repressor
Genomes: Shewanella sp MR-4 (3 genes); Shewanella sp MR-7 (3 genes); Shewanella sp ANA-3 (3 genes); Shewanella oneidensis MR-1 (3 genes); Shewanella denitrificans OS217 (2 genes); Shewanella frigidimarina NCIMB 400 (3 genes); Shewanella putrefaciens CN-32 (3 genes); Shewanella baltica OS155 (3 genes); Shewanella sp W3-18-1 (3 genes)
Most common sites: TTTTTACCAGTCGGTATTTA, TAAATACCGACTGGTAAAAA, TTTGTACCGATAAGTATTTA, TAAATACTTATCGGTACAAA, TAAATACCGATTGGTAAAAA, TTAATACCAGTCGGTACATA

Regulated gene orthologs, most conserved first:
- mexE (RND multidrug efflux membrane fusion protein MexE): 9 of 9 genomes (Shewmr4_1073, Shewmr7_1145, Shewana3_1077, SO_3493, Sden_3079, Sfri_3985, Sputcn32_2792, Sbal_3182, Sputw3181_1220)
- mexF (Acriflavin resistance protein): 9 of 9 genomes (Shewmr4_1074, Shewmr7_1146, Shewana3_1078, SO_3492, Sden_3080, Sfri_3986, Sputcn32_2791, Sbal_3181, Sputw3181_1221)
- SO3494 (Transcriptional regulator, TetR family): 8 of 9 genomes (Shewmr4_1072, Shewmr7_1144, Shewana3_1076, SO_3494, Sfri_3984, Sputcn32_2793, Sbal_3183, Sputw3181_1219)

Biological process: Multidrug resistance
Regulator family: TetR
